Slc33a1, solute carrier family 33 (acetyl-CoA transporter), member 1 (Rattus norvegicus)

Lipid-related gene in the LIPID MAPS Proteome Database (LMP012685). Gene ID 64018. UniProt Q6AYY8.

Synonyms: Acatn;
Alternate names: acetyl-coenzyme A transporter 1; AT-1; acetyl-CoA transporter 1; solute carrier family 33 member 1;
Map Location: 2q31
Summary: acetyl CoA transporter involved in ganglioside O-acetylation; may function in embryonic development of the nervous system [RGD, Feb 2006]
Function: Probable acetyl-CoA transporter necessary for O- acetylation of gangliosides
Similarity: Belongs to the SLC33A transporter family
Subcellular Location: Endoplasmic reticulum membrane {ECO:0000305}; Multi-pass membrane protein .
Tissue Specificity: Expressed in brain at all developmental stages. Detected in hippocampus, hypothalamus, cerebellum, cortex, olfactory bulb, and the ventral and dorsal anterior olfactory nucleus
KEGG pathways: Glycosphingolipid biosynthesis - ganglio series; Metabolic pathways
Reactome pathways: SLC-mediated transmembrane transport; Transmembrane transport of small molecules; Transport of vitamins, nucleosides, and related molecules
GO function: acetyl-CoA transporter activity (NAS)
GO process: acetyl-CoA transport (NAS); central nervous system development (NAS)
GO component: endoplasmic reticulum (IEA); integral component of membrane (IEA)
Domains: Acetyl-coenzyme A transporter 1; AmpG-like permease/Acetyl-coenzyme A transporter 1